Pathway figure: mTOR Signaling in Kidney Diseases
Paper: mTOR Signaling in Kidney Diseases. Yuan Gui, et al. Kidney360. 2020 Nov 25;1(11):1319-1327. PMC8815517, F1
Text mining of the figure suggests these Homo sapiens genes: GSK3B, TSC1, DEPTOR, PDK1, TSC2, RHEB, PTEN, MLST8

Caption: The intracellular mTOR signaling cascade. mTOR is a component of two major intracellular signaling complexes: mTORC1 and mTORC2. mTORC1 is formed by mTOR, Raptor, mLST8, PRAS40, and Deptor. mTORC2 is formed by mTOR, mLST8, Deptor, Rictor, mSIN1, and PROTOR1/2. mTORC1 is activated by growth factors and amino acids through the PI3K-Akt pathway. Activated Akt inhibits TSC1/2. TSC1/2 negatively regulates mTORC1 signaling by acting as a GTPase-activating protein for Rheb. In a low-energy state, AMPK negatively regulates mTORC1 activity. Hypoxia is able to activate TSC1/2 to inhibit mTORC1 through the Redd1 gene. Wnt activates mTORC1 via inhibiting GSK3β. AMPK, AMP-activated protein kinase; Deptor, DEP domain–containing mTOR-interacting protein; GSK3β, glycogen synthase kinase 3β; GTPase, guanosine triphosphatase; mLST8, mammalian lethal with Sec13 protein 8; mSIN1, mammalian stress-activated protein kinase-interacting protein 1; mTOR, mammalian target of rapamycin; mTORC1, mTOR complex 1; PDK1, phosphoinositide-dependent protein kinase 1; PI3K, phosphatidylinositol-3-hydroxide kinase; PRAS40, proline-rich AKT substrate 40 kDa; PROTOR1/2, protein associated with rictor 1 or 2; PTEN, phosphatase and tensin homolog; Rag, ras-related GTP-binding protein; Raptor, regulatory-associated protein of mTOR; Redd1, transcriptional regulation of DNA damage response 1; Rheb, Ras homolog enriched in brain; Rictor, rapamycin-insensitive companion of mTOR; TSC1, tuberous sclerosis complex 1; TSC2, tuberous sclerosis complex 2; Wnt, Wingless-type MMTV integration site.
